EC 3.4.21.98: hepacivirin (BRENDA) (part 11 of 17)
Reaction: Hydrolysis of four peptide bonds in the viral precursor polyprotein, commonly with Asp or Glu in the P6 position, Cys or Thr in P1 and Ser or Ala in P1'
IC50 in Hepacivirus C: 0.1 mM for 1-[[1-[2-(2-Acetylamino-2-cyclohexyl-acetylamino)-3-methyl-butyryl]-4-(5-chloro-quinolin-8-yloxy)-pyrrolidine-2-carbonyl]-amino]-cyclopropanecarboxylic acid (IC50: 0.1 mM) [Poupart 2001]; 0.17 mM for 1-[[1-[2-(2-Acetylamino-2-cyclohexyl-acetylamino)-3-methyl-butyryl]-4-(pyridin-4-yloxy)-pyrrolidine-2-carbonyl]-amino]-cyclopropanecarboxylic acid (IC50: 0.17 mM) [Poupart 2001]; 0.19 mM for 1-[[1-[2-(2-Acetylamino-2-cyclohexyl-acetylamino)-3-methyl-butyryl]-4-(pyridin-3-yloxy)-pyrrolidine-2-carbonyl]-amino]-cyclopropanecarboxylic acid (IC50: 0.19 mM) [Poupart 2001]; 0.2 mM for 1-[[1-[2-(2-Acetylamino-2-cyclohexyl-acetylamino)-3-methyl-butyryl]-4-(biphenyl-2-yloxy)-pyrrolidine-2-carbonyl]-amino]-cyclopropanecarboxylic acid (IC50: above 0.2 mM) [Poupart 2001]; 0.2 mM for 1-[[1-[2-(2-Acetylamino-2-cyclohexyl-acetylamino)-3-methyl-butyryl]-4-(4'-methoxy-biphenyl-2-yloxy)-pyrrolidine-2-carbonyl]-amino]-cyclopropanecarboxylic acid (IC50: above 0.2 mM) [Poupart 2001]; 0.2 mM for 2'-[1-[2-(2-Acetylamino-2-cyclohexyl-acetylamino)-3-methyl-butyryl]-5-(1-carboxy-cyclopropylcarbamoyl)-pyrrolidin-3-yloxy]-biphenyl-4-carboxylic acid (IC50: above 0.2 mM) [Poupart 2001]; 0.2 mM for 1-[[1-[2-(2-Acetylamino-2-cyclohexyl-acetylamino)-3-methyl-butyryl]-4-(2-thiophen-3-yl-pyridin-3-yloxy)-pyrrolidine-2-carbonyl]-amino]-cyclopropanecarboxylic acid (IC50: above 0.2 mM) [Poupart 2001]; 0.25 mM for 1-[[1-[2-(2-Acetylamino-2-cyclohexyl-acetylamino)-3-methyl-butyryl]-4-(quinolin-8-yloxy)-pyrrolidine-2-carbonyl]-amino]-cyclopropanecarboxylic acid (IC50: 0.25 mM) [Poupart 2001]; 1 mM for 1-([1-[2-(2-Acetylamino-2-cyclohexyl-acetylamino)-3-methyl-butyryl]-4-hydroxy-pyrrolidine-2-carbonyl]-amino)-cyclopropanecarboxylic acid (IC50: above 1 mM) [Poupart 2001]; 0.0005 mM for [1-(6-Ethyl-4-methanesulfonyl-5-oxo-hexahydro-pyrrolo[3,2-b]pyrrole-1-carbonyl)-2-methyl-propyl]-carbamic acid tert-butyl ester (IC50: 0.0005 mM) [Slater 2003]; 0.00066 mM for Spiro[cyclobutane-1,3'(2'H)-pyrrolo[3,2-b]pyrrol]-2'-one, 1'-(cyclopropylcarbonyl)-4'-[(2S)-2-[[[[3-(dimethylamino)propyl]methylamino]carbonyl]amino]-3-methyl-1-oxobutyl]hexahydro-, (3'aR,6'aS)- (IC50: 0.00066 mM) [Slater 2003]; 0.0000002 mM for Asp-Glu-Leu-Ile-L-cyclohexylalanine-Cys-Pro-L-cyclohexylalanine-Asp-Leu (IC50 below 0.2 nM) [Casbarra 2002]; 0.00001 mM for Asp-Glu-Leu-Ile-L-cyclohexylalanine-Cys-Pro-Nle-Ser-Leu (IC50: 10 nM) [Casbarra 2002]; 0.000015 mM for Asp-Glu-Leu-Ile-L-cyclohexylalanine-Cys-OH (IC50: 15 nM) [Casbarra 2002]
IC50 in Hepacivirus C: 5 mM for Asp-Glu-Leu-Ile-L-cyclohexylalanine-aminobutyryl-(Me)Ala-Ser-His-Leu (IC50: 5 mM) [Casbarra 2002]; 0.78 mM for 1,10-phenanthroline (inhibition of NS2/3 auto-cleavage of mutant H1175A in the absence of NS4A peptide) [Tedbury 2007]; 0.79 mM for 1,10-phenanthroline (inhibition of NS2/3 auto-cleavage of the wild-type in the absence of NS4A peptide) [Tedbury 2007]; 0.89 mM for 1,10-phenanthroline (inhibition of NS2/3 auto-cleavage of the wild-type in the presence of NS4A peptide) [Tedbury 2007]; 1.56 mM for 1,10-phenanthroline (inhibition of mutant H1175A NS3 protease activity in the absence of NS4A peptide) [Tedbury 2007]; 1.9 mM for 1,10-phenanthroline (inhibition of wild-type NS3 protease activity in the absence of NS4A peptide) [Tedbury 2007]; 2.1 mM for 1,10-phenanthroline (inhibition of mutant H1175A NS3 protease activity in the presence of NS4A peptide) [Tedbury 2007]; 5.9 mM for 1,10-phenanthroline (inhibition of wild-type NS3 protease activity in the presence of NS4A peptide) [Tedbury 2007]; 0.00077 mM for 3,3'-digalloylproprodelphinidin B2 [Zuo 2007]; 0.00091 mM for 3,3'-digalloylprocyanidin B2 [Zuo 2007]; 0.00851 mM for (-)-epigallocatechin-3-O-gallate [Zuo 2007]; 0.01855 mM for (-)-epicatechin-3-O-gallate [Zuo 2007]; 0.02596 mM for 3,3'-digalloylproprodelphinidin B2 (acetylation of the inhibitor) [Zuo 2007]; 0.04455 mM for (-)-epigallocatechin-3-O-gallate (acetylation of the inhibitor) [Zuo 2007]; 0.05647 mM for (-)-epigallocatechin-3-O-gallate (methylation of the inhibitor) [Zuo 2007]; 0.07006 mM for (-)-epicatechin-3-O-gallate (methylation of the inhibitor) [Zuo 2007]; 0.00062 mM for 2-O-(4-O-galloylgalloyl)-1,3,4-tri-O-galloyl-beta-D-glucose [Li 2007]; 0.00064 mM for 1,3,4-tri-O-galloyl-beta-D-glucose [Li 2007]; 0.00064 mM for 1-O-(3-O-galloylgalloyl)-2,3,4-tri-O-galloyl-beta-D-glucose [Li 2007]; 0.00642 mM for 1,3,6-tri-O-galloyl-beta-D-glucose [Li 2007]; 0.46 mM for 3,6-di-O-galloyl-beta-D-glucose [Li 2007]; 0.0000025 mM for ITMN-191 [De Francesco 2007]; 0.000003 mM for BILN-2061 [De Francesco 2007]; 0.00005 mM for telaprevir (wild-type, genotype 1a) [Zhou 2008]; 0.000063 mM for telaprevir (wild-type, genotype 1b) [Zhou 2008]; 0.00013 mM for telaprevir (mutant V36L) [Zhou 2008]; 0.00023 mM for telaprevir (mutant V36A) [Zhou 2008]; 0.00027 mM for telaprevir (mutant V36M) [Zhou 2008]; 0.0034 mM for telaprevir (mutant V36M/R155K) [Zhou 2008]; 0.0000003 mM for BILN 2061 [Venkatraman 2007]; 0.000011 mM for (2R,6S,12Z,14aR,16aS)-6-[(tert-butoxycarbonyl)amino]-2-[(7-methoxy-2-phenylquinolin-4-yl)oxy]-5,16-dioxo-1,2,3,6,7,8,9,10,11,13a,14,15,16,16a-tetradecahydrocyclopropa[e]pyrrolo[1,2-a][1,4]diazacyclopentadecine-14a(5H)-carboxylic acid [Venkatraman 2007]
IC50 in Hepacivirus C: 0.000028 mM for (2R,6S,14aR,16aS)-6-[(tert-butoxycarbonyl)amino]-2-[(7-methoxy-2-phenylquinolin-4-yl)oxy]-5,16-dioxohexadecahydrocyclopropa[e]pyrrolo[1,2-a][1,4]diazacyclopentadecine-14a(5H)-carboxylic acid [Venkatraman 2007]; 0.00005 mM for tert-butyl [(2R,6S,12Z,14aR,16aS)-14a-[(cyclopropylsulfonyl)carbamoyl]-2-[(6-methoxyisoquinolin-1-yl)oxy]-5,16-dioxo-1,2,3,6,7,8,9,11,13a,14,14a,15,16,16a-tetradecahydro-5H-cyclopropa[e]pyrrolo[2,1-i][1,7,10]oxadiazacyclopentadecin-6-yl]carbamate [Venkatraman 2007]; 0.000077 mM for (2R,6S,10E,14aR,16aS)-6-[(tert-butoxycarbonyl)amino]-2-[(7-methoxy-2-phenylquinolin-4-yl)oxy]-5,16-dioxo-1,2,3,6,7,8,9,12,13,13a,14,15,16,16a-tetradecahydrocyclopropa[e]pyrrolo[1,2-a][1,4]diazacyclopentadecine-14a(5H)-carboxylic acid [Venkatraman 2007]; 0.0001 mM for (2R,6S,12Z,14aR,16aS)-6-[(tert-butoxycarbonyl)amino]-2-[[(4-fluoro-1,3-dihydro-2H-isoindol-2-yl)carbonyl]oxy]-5,16-dioxo-1,2,3,6,7,8,9,10,11,13a,14,15,16,16a-tetradecahydrocyclopropa[e]pyrrolo[1,2-a][1,4]diazacyclopentadecine-14a(5H)-carboxylic acid [Venkatraman 2007]; 0.0001 mM for (2R,6S,12Z,14aR,16aS)-6-[[(cyclopentyloxy)carbonyl]amino]-2-[(5-ethoxythieno[3,2-b]pyridin-7-yl)oxy]-5,16-dioxo-1,2,3,6,7,8,9,10,11,13a,14,15,16,16a-tetradecahydrocyclopropa[e]pyrrolo[1,2-a][1,4]diazacyclopentadecine-14a(5H)-carboxylic acid [Venkatraman 2007]; 0.0001 mM for (2R,6S,12Z,14aR,16aS)-2-[(8-chloro-2-ethoxyquinolin-4-yl)oxy]-6-[[(cyclopentyloxy)carbonyl]amino]-5,16-dioxo-1,2,3,6,7,8,9,10,11,13a,14,15,16,16a-tetradecahydrocyclopropa[e]pyrrolo[1,2-a][1,4]diazacyclopentadecine-14a(5H)-carboxylic acid [Venkatraman 2007]; 0.00024 mM for (2R,6S,10Z,14aR,16aS)-6-[(tert-butoxycarbonyl)amino]-2-[(7-methoxy-2-phenylquinolin-4-yl)oxy]-5,16-dioxo-1,2,3,6,7,8,9,12,13,13a,14,15,16,16a-tetradecahydrocyclopropa[e]pyrrolo[1,2-a][1,4]diazacyclopentadecine-14a(5H)-carboxylic acid [Venkatraman 2007]; 0.0004 mM for (1R)-1-([(4R)-1-[(2S)-2-[(tert-butoxycarbonyl)amino]heptanoyl]-4-[(7-methoxy-2-phenylquinolin-4-yl)oxy]-L-prolyl]amino)-2-ethenylcyclopropanecarboxylic acid [Venkatraman 2007]; 0.004 mM for (2R,6S,10E,14aR,16aS)-6-[(tert-butoxycarbonyl)amino]-5,16-dioxo-2-(quinolin-4-yloxy)-1,2,3,6,7,8,9,12,13,13a,14,15,16,16a-tetradecahydrocyclopropa[e]pyrrolo[1,2-a][1,4]diazacyclopentadecine-14a(5H)-carboxylic acid [Venkatraman 2007]; 0.0075 mM for (3S,12S,16R,17aS)-12-[(tert-butoxycarbonyl)amino]-16-[(7-methoxy-2-phenylquinolin-4-yl)oxy]-1,13-dioxohexadecahydro-1H-pyrrolo[1,2-a][1,4]diazacyclopentadecine-3-carboxylic acid [Venkatraman 2007]
IC50 in Hepacivirus C: 0.053 mM for (3R,12S,16R,17aS)-12-[(tert-butoxycarbonyl)amino]-16-[(7-methoxy-2-phenylquinolin-4-yl)oxy]-1,13-dioxohexadecahydro-1H-pyrrolo[1,2-a][1,4]diazacyclopentadecine-3-carboxylic acid [Venkatraman 2007]; 0.13 mM for (1R)-2-but-3-en-1-yl-1-[[(4R)-1-[(2S)-2-[(tert-butoxycarbonyl)amino]hept-6-enoyl]-4-(quinolin-4-yloxy)-L-prolyl]amino]cyclopropanecarboxylic acid [Venkatraman 2007]; 0.00005 mM for VX-950 (wild-type) [Zhou 2007]; 0.00049 mM for VX-950 (mutant R155T) [Zhou 2007]; 0.00051 mM for VX-950 (mutant R155K) [Zhou 2007]; 0.00088 mM for VX-950 (mutant R155I) [Zhou 2007]; 0.00115 mM for VX-950 (mutant R155S) [Zhou 2007]; 0.032 mM for ribavirin (mutant R155T) [Zhou 2007]; 0.037 mM for ribavirin (mutant R155K) [Zhou 2007]; 0.039 mM for ribavirin (mutant R155M) [Zhou 2007]; 0.058 mM for ribavirin (wild-type) [Zhou 2007]; 0.0000047 mM for BILN 2061 (enzyme from hepatitis C virus genotype 1b, in 1 M MES (pH 5.8), at 23°C) [Massariol 2010]; 0.0000048 mM for BILN 2061 (enzyme from hepatitis C virus genotype 4a, in 1 M MES (pH 5.8), at 23°C) [Massariol 2010]; 0.0000053 mM for BILN 2061 (enzyme from hepatitis C virus genotype 5a, in 1 M MES (pH 5.8), at 23°C) [Massariol 2010]; 0.0000102 mM for BILN 2061 (enzyme from hepatitis C virus genotype 6a, in 1 M MES (pH 5.8), at 23°C) [Massariol 2010]; 0.000037 mM for BILN 2061 (enzyme from hepatitis C virus genotype 2a, in 1 M MES (pH 5.8), at 23°C) [Massariol 2010]; 0.0000009 mM for N-[(cyclopentyloxy)carbonyl]-L-leucyl-(4R)-N-[(2S,3S)-2-ethenyl-3-phosphonocyclopropyl]-4-([7-methoxy-2-[2-(propan-2-ylamino)-1,3-thiazol-4-yl]quinolin-4-yl]oxy)-L-prolinamide (pH and temperature not specified in the publication) [Clarke 2011]; 0.000001 mM for (2R,6R,12Z,13aR,14S,16aS)-6-[[(cyclopentyloxy)carbonyl]amino]-2-([7-methoxy-2-[2-(propan-2-ylamino)-1,3-thiazol-4-yl]quinolin-4-yl]oxy)-5,16-dioxo-1,2,3,5,6,7,8,9,10,11,13a,14,14a,15,16,16a-hexadecahydrocyclopropa[e]pyrrolo[1,2-a][1,4]diazacyclopentadecine-14-carboxylic acid (pH and temperature not specified in the publication) [Clarke 2011]; 0.000001 mM for [(2R,6R,12Z,13aS,14S,16aS)-6-[[(cyclopentyloxy)carbonyl]amino]-2-([7-methoxy-2-[2-(propan-2-ylamino)-1,3-thiazol-4-yl]quinolin-4-yl]oxy)-5,16-dioxo-1,2,3,5,6,7,8,9,10,11,13a,14,14a,15,16,16a-hexadecahydrocyclopropa[e]pyrrolo[1,2-a][1,4]diazacyclopentadecin-14-yl]phosphonic acid (pH and temperature not specified in the publication) [Clarke 2011]; 0.000001 mM for (S)-(2-chlorobenzyl)((2R,6R,13aS,14S,16aS,Z)-6-(((cyclopentyloxy)carbonyl)amino)-2-((2-(2-(isopropylamino)thiazol-4-yl)-7-methoxyquinolin-4-yl)oxy)-5,16-dioxo-1,2,3,5,6,7,8,9,10,11,13a,14,14a,15,16,16a-hexadecahydrocyclopropa[e]pyrrolo[1,2-a][1,4]diazacyclopentadecin-14-yl)phosphinic acid (pH and temperature not specified in the publication) [Clarke 2011]
IC50 in Hepacivirus C: 0.000003 mM for N-[(cyclopentyloxy)carbonyl]-L-leucyl-(4R)-N-[(2S,3R)-2-carboxy-3-ethenylcyclopropyl]-4-([7-methoxy-2-[2-(propan-2-ylamino)-1,3-thiazol-4-yl]quinolin-4-yl]oxy)-L-prolinamide (pH and temperature not specified in the publication) [Clarke 2011]; 0.000003 mM for (S)-(2-chlorobenzyl)((2R,6R,13aS,14S,16aS)-6-(((cyclopentyloxy)carbonyl)amino)-2-((2-(2-(isopropylamino)thiazol-4-yl)-7-methoxyquinolin-4-yl)oxy)-5,16-dioxooctadecahydrocyclopropa[e]pyrrolo[1,2-a][1,4]diazacyclopentadecin-14-yl)phosphinic acid (pH and temperature not specified in the publication) [Clarke 2011]; 0.000003 mM for (S)-benzyl((2R,6R,13aS,14S,16aS,Z)-6-(((cyclopentyloxy)carbonyl)amino)-2-((2-(2-(isopropylamino)thiazol-4-yl)-7-methoxyquinolin-4-yl)oxy)-5,16-dioxo-1,2,3,5,6,7,8,9,10,11,13a,14,14a,15,16,16a-hexadecahydrocyclopropa[e]pyrrolo[1,2-a][1,4]diazacyclopentadecin-14-yl)phosphinic acid (pH and temperature not specified in the publication) [Clarke 2011]; 0.000003 mM for (S)-((2R,6R,13aS,14S,16aS,Z)-6-(((cyclopentyloxy)carbonyl)amino)-2-((2-(2-(isopropylamino)thiazol-4-yl)-7-methoxyquinolin-4-yl)oxy)-5,16-dioxo-1,2,3,5,6,7,8,9,10,11,13a,14,14a,15,16,16a-hexadecahydrocyclopropa[e]pyrrolo[1,2-a][1,4]diazacyclopentadecin-14-yl)(2-methoxybenzyl)phosphinic acid (pH and temperature not specified in the publication) [Clarke 2011]; 0.000006 mM for (S)-benzyl((2R,6R,13aS,14S,16aS)-6-(((cyclopentyloxy)carbonyl)amino)-2-((2-(2-(isopropylamino)thiazol-4-yl)-7-methoxyquinolin-4-yl)oxy)-5,16-dioxooctadecahydrocyclopropa[e]pyrrolo[1,2-a][1,4]diazacyclopentadecin-14-yl)phosphinic acid (pH and temperature not specified in the publication) [Clarke 2011]; 0.000006 mM for ((1R,2S)-1-((2S,4S)-1-((S)-2-(((cyclopentyloxy)carbonyl)amino)-3,3-dimethylbutanoyl)-4-((2-(2-(isopropylamino)thiazol-4-yl)-7-methoxyquinolin-4-yl)oxy)pyrrolidine-2-carboxamido)-2-vinylcyclopropyl)(methyl)phosphinic acid (pH and temperature not specified in the publication) [Clarke 2011]; 0.000006 mM for (R)-(4-chlorobenzyl)((1R,2S)-1-((2S,4R)-1-((S)-2-(((cyclopentyloxy)carbonyl)amino)-3,3-dimethylbutanoyl)-4-((2-(2-(isopropylamino)thiazol-4-yl)-7-methoxyquinolin-4-yl)oxy)pyrrolidine-2-carboxamido)-2-vinylcyclopropyl)phosphinic acid (pH and temperature not specified in the publication) [Clarke 2011]; 0.000006 mM for (R)-((1R,2S)-1-((2S,4R)-1-((S)-2-(((cyclopentyloxy)carbonyl)amino)-3,3-dimethylbutanoyl)-4-((2-(2-(isopropylamino)thiazol-4-yl)-7-methoxyquinolin-4-yl)oxy)pyrrolidine-2-carboxamido)-2-vinylcyclopropyl)(4-methoxybenzyl)phosphinic acid (pH and temperature not specified in the publication) [Clarke 2011]
IC50 in Hepacivirus C: 0.000008 mM for ((1R,2S)-1-((2S,4S)-1-((S)-2-(((cyclopentyloxy)carbonyl)amino)-3,3-dimethylbutanoyl)-4-((2-(2-(isopropylamino)thiazol-4-yl)-7-methoxyquinolin-4-yl)oxy)pyrrolidine-2-carboxamido)-2-vinylcyclopropyl)(ethyl)phosphinic acid (pH and temperature not specified in the publication) [Clarke 2011]; 0.000008 mM for (R)-butyl((1R,2S)-1-((2S,4R)-1-((S)-2-(((cyclopentyloxy)carbonyl)amino)-3,3-dimethylbutanoyl)-4-((2-(2-(isopropylamino)thiazol-4-yl)-7-methoxyquinolin-4-yl)oxy)pyrrolidine-2-carboxamido)-2-vinylcyclopropyl)phosphinic acid (pH and temperature not specified in the publication) [Clarke 2011]; 0.000009 mM for (R)-benzyl((1R,2S)-1-((2S,4R)-1-((S)-2-(((cyclopentyloxy)carbonyl)amino)-3,3-dimethylbutanoyl)-4-((2-(2-(isopropylamino)thiazol-4-yl)-7-methoxyquinolin-4-yl)oxy)pyrrolidine-2-carboxamido)-2-vinylcyclopropyl)phosphinic acid (pH and temperature not specified in the publication) [Clarke 2011]; 0.000044 mM for (R)-((1S,2S)-1-((2S,4R)-1-((S)-2-(((cyclopentyloxy)carbonyl)amino)-3,3-dimethylbutanoyl)-4-((2-(2-(isopropylamino)thiazol-4-yl)-7-methoxyquinolin-4-yl)oxy)pyrrolidine-2-carboxamido)-2-vinylcyclopropyl)(phenyl)phosphinic acid (pH and temperature not specified in the publication) [Clarke 2011]; 0.000086 mM for (R)-((1R,2S)-1-((2S,4R)-1-((S)-2-(((cyclopentyloxy)carbonyl)amino)-3,3-dimethylbutanoyl)-4-((2-(2-(isopropylamino)thiazol-4-yl)-7-methoxyquinolin-4-yl)oxy)pyrrolidine-2-carboxamido)-2-vinylcyclopropyl)(isopropyl)phosphinic acid (pH and temperature not specified in the publication) [Clarke 2011]; 0.0000013 mM for (4R,6S,7Z,15S,17S)-17-[((8-chloro-7-methoxy-2-[4-(propan-2-yl)-1,3-thiazol-2-yl]quinolin-4-yl)oxy)methyl]-13-methyl-N-[(1-methylcyclopropyl)sulfonyl]-2,14-dioxo-1,3,13-triazatricyclo[13.2.0.0-4,6-]heptadec-7-ene-4-carboxamide (pH not specified in the publication, temperature not specified in the publication) [Parsy 2014]; 0.0000021 mM for (4R,6S,7Z,15S,17S)-17-[((7-methoxy-2-[4-(propan-2-yl)-1,3-thiazol-2-yl]quinolin-4-yl)oxy)methyl]-13-methyl-N-[(1-methylcyclopropyl)sulfonyl]-2,14-dioxo-1,3,13-triazatricyclo[13.2.0.0-4,6-]heptadec-7-ene-4-carboxamide (pH not specified in the publication, temperature not specified in the publication) [Parsy 2014]; 0.0000004 mM for (11Z,13aR,15aS)-N-(cyclopropylsulfonyl)-2-([7-methoxy-8-methyl-2-[4-(propan-2-yl)-1,3-thiazol-2-yl]quinolin-4-yl]oxy)-5,15-dioxo-1,2,3,5,6,7,8,9,10,12a,13,14,15,15a-tetradecahydro-13aH-cyclopropa[e]pyrrolo[1,2-a][1,4]diazacyclotetradecine-13a-carboxamide (pH not specified in the publication, temperature not specified in the publication) [Kirschberg 2014]
IC50 in Hepacivirus C: 0.0000029 mM for (11Z,13aR,15aS)-N-(cyclopropylsulfonyl)-2-([7-methoxy-8-methyl-2-[4-(propan-2-yl)-1,3-thiazol-2-yl]quinolin-4-yl]oxy)-15-oxo-1,2,3,7,8,9,10,12a,13,14,15,15a-dodecahydrocyclopropa[f]pyrrolo[1,2-b][1,2,5]thiadiazacyclotetradecine-13a(6H)-carboxamide 5,5-dioxide (pH not specified in the publication, temperature not specified in the publication) [Kirschberg 2014]; 0.00002 mM for N-(tert-butylcarbamoyl)-3-methyl-L-valyl-(4R)-N-[(1R,2S)-1-carboxy-2-ethenylcyclopropyl]-4-[(7-methoxy-2-phenylquinolin-4-yl)oxy]-L-prolinamide (pH not specified in the publication, temperature not specified in the publication) [LaPlante 2014]
KM in Hepacivirus C: 0.00076 mM for 7-methoxycoumarin-4-acetyl-DEMEECASHLPYK-(epsilon-NHCOCH3) (presence of inhibitor peptide 4Apep21-34KK) [Sardana 1999]; 0.0028 mM for acetyl-DEMEECASHLPYK-(epsilon-NHCOCH3) (presence of inhibitor peptide 4Apep21-34KK) [Sardana 1999]; 0.0292 mM for 7-methoxycoumarin-4-acetyl-DEMEECASHLPYK-(epsilon-NHCOCH3) [Sardana 1999]; 0.0436 mM for 7-methoxycoumarin-4-acetyl-EDASTPCSGSN-(4-nitro)Phe (presence of inhibitor peptide 4Apep21-34KK) [Sardana 1999]; 0.063 mM for Ac-DEEMECASHLPYK-NH2 (wild-type NS3 protease plus cofactor NS4A, in 50 mM HEPES buffer, pH 7.5, 0.1% 1-O-n-octyl-beta-D-glucopyranoside, 15% glycerol, 30 mM DTT) [Dimasi 1998]; 0.087 mM for Ac-DEEMECASHLPYK-NH2 (engineered single-chain protease plus cofactor NS4A, in 50 mM HEPES buffer, pH 7.5, 0.1% 1-O-n-octyl-beta-D-glucopyranoside, 15% glycerol, 30 mM DTT) [Dimasi 1998]; 0.088 mM for Ac-DEEMECASHLPYK-NH2 (engineered single-chain protease, in 50 mM HEPES buffer, pH 7.5, 0.1% 1-O-n-octyl-beta-D-glucopyranoside, 15% glycerol, 30 mM DTT) [Dimasi 1998]; 0.102 mM for Ac-DEEMECASHLPYK-NH2 (wild-type NS3 protease, in 50 mM HEPES buffer, pH 7.5, 0.1% 1-O-n-octyl-beta-D-glucopyranoside, 15% glycerol, 30 mM DTT) [Dimasi 1998]; 0.403 mM for Ac-DEEMECASHLPYK-NH2 (wild-type NS3 protease plus cofactor NS4A, in 50 mM HEPES buffer, pH 7.5, 0.1% 1-O-n-octyl-beta-D-glucopyranoside, 15% glycerol, 30 mM DTT, 150 mM NaCl) [Dimasi 1998]; 0.49 mM for Ac-DEEMECASHLPYK-NH2 (wild-type NS3 protease, in 50 mM HEPES buffer, pH 7.5, 0.1% 1-O-n-octyl-beta-D-glucopyranoside, 15% glycerol, 30 mM DTT, 150 mM NaCl) [Dimasi 1998]; 0.502 mM for Ac-DEEMECASHLPYK-NH2 (engineered single-chain protease plus cofactor NS4A, in 50 mM HEPES buffer, pH 7.5, 0.1% 1-O-n-octyl-beta-D-glucopyranoside, 15% glycerol, 30 mM DTT, 150 mM NaCl) [Dimasi 1998]; 0.519 mM for Ac-DEEMECASHLPYK-NH2 (engineered single-chain protease, in 50 mM HEPES buffer, pH 7.5, 0.1% 1-O-n-octyl-beta-D-glucopyranoside, 15% glycerol, 30 mM DTT, 150 mM NaCl) [Dimasi 1998]; 0.019 mM for DTEDVVCCSMSYTWTGK (protease NS4A(21-32)-GSGS-NS3(3-181)) [Taremi 1998]; 0.02 mM for DTEDVVCCSMSYTWTGK (protease NS3(1-631)/NS4A(1-54)) [Taremi 1998]; 0.08 mM for DTEDVVCCSMSYTWTGK (protease NS3(1-181)/NS4A) [Taremi 1998]; 3.8 mM for EDVVAbuCSMSY-NH2 [Steinkuhler 1998]; 10 mM for DEMEECASHLPYK [Steinkuhler 1998]; 0.032 mM for EDVV-4-aminobutyryl-CSMSY (presence of cofactor) [Landro 1997]; 0.16 mM for DEMEECSQHLPYI (presence of cofactor) [Landro 1997]; 0.27 mM for EDVV-4-aminobutyryl-CSMSY (absence of cofactor) [Landro 1997]
KM in Hepacivirus C: 0.805 mM for DEMEECSQHLPYI (absence of cofactor) [Landro 1997]; 1.01 mM for Glu-Asp-Val-Val-4-aminobutyryl-Cys-p-nitroanilide (presence of cofactor) [Landro 1997]; 1.08 mM for Glu-Asp-Val-Val-4-aminobutyryl-Cys-p-nitroanilide (absence of cofactor) [Landro 1997]; 0.053 mM for 9-fluorenylmethyloxycarbonyl-YQEFDEMEECASHLPYIEQG [Steinkuhler 1996]; 0.095 mM for Ac-YQEFDEMEECASHLP [Steinkuhler 1996]; 0.11 mM for Ac-YQEFDEMEECASH [Steinkuhler 1996]; 0.12 mM for Ac-YQEFDEMEECASHL [Steinkuhler 1996]; 0.15 mM for Ac-YQEFDEMEECAS [Steinkuhler 1996]; 3.1 mM for Ac-EMEECASHLP [Steinkuhler 1996]; 0.0004 mM for EAGDDIVPCSMSYTWTGA-OH (pH 7.5, mutant enzyme K136M) [Koch 2001]; 0.0005 mM for EAGDDIVPCSMSYTWTGA-OH (pH 7.5, mutant enzyme K165S) [Koch 2001]; 0.0005 mM for EAGDDIVPCSMSYTWTGA-OH (pH 7.5, wild-type enzyme) [Koch 2001]; 0.001 mM for EAGDDIVPCSMSYTWTGA-OH (pH 7.5, mutant enzyme R161S) [Koch 2001]; 0.0012 mM for EAGDDIVPCSMSYTWTGA-OH (pH 7.5, mutant enzyme K136M/R109Q) [Koch 2001]; 0.0012 mM for EAGDDIVPCSMSYTWTGA-OH (pH 7.5, mutant enzyme R123T) [Koch 2001]; 0.0012 mM for EAGDDIVPCSMSYTWTGA-OH (pH 7.5, mutant enzyme R155S) [Koch 2001]; 0.0018 mM for EAGDDIVPCSMSYTWTGA-OH (pH 7.5, mutant enzyme R109Q) [Koch 2001]; 0.0038 mM for EAGNDIVPCSMSYTWTGA-OH (pH 7.5, wild-type enzyme) [Koch 2001]; 0.0041 mM for EAGDNIVPCSMSYTWTGA-OH (pH 7.5, wild-type enzyme) [Koch 2001]; 0.0054 mM for EAGDDIVPCSMSYTWTGA-OH (pH 7.5, mutant enzyme K165S/R161S) [Koch 2001]; 0.0252 mM for EAGNNIVPCSMSYTWTGA-OH (pH 7.5, wild-type enzyme) [Koch 2001]; 0.051 mM for o-aminobenzoyl (Abz)-L-Asp-L-Asp-L-Ile-L-Val-L-Pro-L-Cys-L-Ser-L-Met-L-Ser-L-Tyr(3-NO2)-L-Thr-NH2 (pH 7.3, 30°C) [Hamill 2005]; 0.0012 mM for Ac-DTEDVVP(Nva)-O-4-phenylazophenyl ester (genotype 3 mutant R123T, 30°C, pH 6.5) [Tong 2006]; 0.0026 mM for Ac-DTEDVVP(Nva)-O-4-phenylazophenyl ester (genotype 2 enzyme, 30°C, pH 6.5) [Tong 2006]; 0.0034 mM for Ac-DTEDVVP(Nva)-O-4-phenylazophenyl ester (genotype 2 and 3 mutant V132L, 30°C, pH 6.5) [Tong 2006]; 0.0039 mM for Ac-DTEDVVP(Nva)-O-4-phenylazophenyl ester (genotype 1b enzyme, 30°C, pH 6.5) [Tong 2006]; 0.0042 mM for Ac-DTEDVVP(Nva)-O-4-phenylazophenyl ester (genotype 3 mutant D168Q, 30°C, pH 6.5) [Tong 2006]; 0.0044 mM for Ac-DTEDVVP(Nva)-O-4-phenylazophenyl ester (genotype 2 mutant S122K/V132L, 30°C, pH 6.5) [Tong 2006]; 0.0047 mM for Ac-DTEDVVP(Nva)-O-4-phenylazophenyl ester (genotype 2 mutant V78A/D79E/Q80G/S122K/V321L, 30°C, pH 6.5) [Tong 2006]; 0.0048 mM for Ac-DTEDVVP(Nva)-O-4-phenylazophenyl ester (genotype 2 mutant S122K, 30°C, pH 6.5) [Tong 2006]
KM in Hepacivirus C: 0.005 mM for Ac-DTEDVVP(Nva)-O-4-phenylazophenyl ester (genotype 2 mutant T160A, 30°C, pH 6.5) [Tong 2006]; 0.005 mM for Ac-DTEDVVP(Nva)-O-4-phenylazophenyl ester (genotype 3 mutant R123T/D168Q/V132L, 30°C, pH 6.5) [Tong 2006]; 0.0051 mM for Ac-DTEDVVP(Nva)-O-4-phenylazophenyl ester (genotype 3 mutant R123T/D168Q, 30°C, pH 6.5) [Tong 2006]; 0.0055 mM for Ac-DTEDVVP(Nva)-O-4-phenylazophenyl ester (genotype 2 mutant Q80G, 30°C, pH 6.5) [Tong 2006]; 0.0058 mM for Ac-DTEDVVP(Nva)-O-4-phenylazophenyl ester (genotype 2 mutant D79E, 30°C, pH 6.5) [Tong 2006]; 0.0059 mM for Ac-DTEDVVP(Nva)-O-4-phenylazophenyl ester (genotype 2 mutant V78A, 30°C, pH 6.5) [Tong 2006]; 0.0072 mM for Ac-DTEDVVP(Nva)-O-4-phenylazophenyl ester (genotype 3 enzyme, 30°C, pH 6.5) [Tong 2006]; 0.0073 mM for Ac-DTEDVVP(Nva)-O-4-phenylazophenyl ester (genotype 2 mutant V78A/D79E/Q80G, 30°C, pH 6.5) [Tong 2006]; 1.1 mM for Ac-L-Asp-L-Glu-L-Asp-(EDANS)-L-Glu-L-Glu-alpha-aminobutyric acid-PSI[COO]-L-Ala-L-Ser-L-Lys-(DABCYL)-NH2 (wild-type, pH 7.8, 30°C) [Lin 2005]; 1.3 mM for Ac-L-Asp-L-Glu-L-Asp-(EDANS)-L-Glu-L-Glu-alpha-aminobutyric acid-PSI[COO]-L-Ala-L-Ser-L-Lys-(DABCYL)-NH2 (mutant A156T, pH 7.8, 30°C) [Lin 2005]; 2.6 mM for Ac-L-Asp-L-Glu-L-Asp-(EDANS)-L-Glu-L-Glu-alpha-aminobutyric acid-PSI[COO]-L-Ala-L-Ser-L-Lys-(DABCYL)-NH2 (mutant A156V, pH 7.8, 30°C) [Lin 2005]; 0.0227 mM for Ac-Asp-Glu-Lys(TAMRA)-Glu-Glu-AbuPSI[COO]-Ala-Ser-Lys(QSY-7)-amide (in the presence of 0.0174% DDM) [Konstantinidis 2007]; 0.03 mM for Ac-Asp-Glu-Lys(TAMRA)-Glu-Glu-AbuPSI[COO]-Ala-Ser-Lys(QSY-7)-amide [Konstantinidis 2007]; 0.0367 mM for Ac-Asp-Glu-Lys(TAMRA)-Glu-Glu-AbuPSI[COO]-Ala-Ser-Lys(QSY-7)-amide (operating at wavelengths 515 nm/605 nm (excitation/emission)) [Konstantinidis 2007]; 0.03984 mM for Ac-Asp-Glu-Lys(TAMRA)-Glu-Glu-AbuPSI[COO]-Ala-Ser-Lys(QSY-7)-amide (operating at wavelengths 524 nm/600 nm (excitation/emission)) [Konstantinidis 2007]; 0.029 mM for EDVV-4-aminobutyryl-CSMSY (mutant V36L, in the presence of cofactor peptide KKGSVVIVGRIVLSCK) [Zhou 2008]; 0.051 mM for EDVV-4-aminobutyryl-CSMSY (mutant V36M, in the presence of cofactor peptide KKGSVVIVGRIVLSCK) [Zhou 2008]; 0.053 mM for EDVV-4-aminobutyryl-CSMSY (wild-type, genotype 1a, in the presence of cofactor peptide KKGSVVIVGRIVLSCK) [Zhou 2008]; 0.18 mM for EDVV-4-aminobutyryl-CSMSY (mutant V36M/R155K, in the presence of cofactor peptide KKGSVVIVGRIVLSCK) [Zhou 2008]; 0.29 mM for EDVV-4-aminobutyryl-CSMSY (wild-type, genotype 1b, in the presence of cofactor peptide KKGSVVIVGRIVLSCK) [Zhou 2008]
KM in Hepacivirus C: 0.38 mM for EDVV-4-aminobutyryl-CSMSY (mutant V36A, in the presence of cofactor peptide KKGSVVIVGRIVLSCK) [Zhou 2008]; 0.053 mM for EDVV-Abu-CSMSY (wild-type) [Zhou 2007]; 0.068 mM for EDVV-Abu-CSMSY (mutant R155T) [Zhou 2007]; 0.168 mM for EDVV-Abu-CSMSY (mutant R155K) [Zhou 2007]; 0.552 mM for EDVV-Abu-CSMSY (mutant R155S) [Zhou 2007]; 0.0013 mM for anthraniloyl-DDIVP-Abu[C(O)-O] AMY(3-NO2)-TW-OH (enzyme from hepatitis C virus genotype 4a, in 1 M MES (pH 5.8), at 23°C) [Massariol 2010]; 0.0021 mM for anthraniloyl-DDIVP-Abu[C(O)-O] AMY(3-NO2)-TW-OH (enzyme from hepatitis C virus genotype 1b, in 1 M MES (pH 5.8), at 23°C) [Massariol 2010]; 0.0028 mM for anthraniloyl-DDIVP-Abu[C(O)-O] AMY(3-NO2)-TW-OH (enzyme from hepatitis C virus genotype 6a, in 1 M MES (pH 5.8), at 23°C) [Massariol 2010]; 0.0035 mM for anthraniloyl-DDIVP-Abu[C(O)-O] AMY(3-NO2)-TW-OH (enzyme from hepatitis C virus genotype 2a, in 1 M MES (pH 5.8), at 23°C) [Massariol 2010]; 0.0066 mM for anthraniloyl-DDIVP-Abu[C(O)-O] AMY(3-NO2)-TW-OH (enzyme from hepatitis C virus genotype 5a, in 1 M MES (pH 5.8), at 23°C) [Massariol 2010]; 0.0029 mM for anthranilyl-DDIVPAbu[C(O)-O]AMY(3-NO2)TW-OH (single chain NS3 protease domain, at 23°C) [Thibeault 2009]; 0.0042 mM for anthranilyl-DDIVPAbu[C(O)-O]AMY(3-NO2)TW-OH (mutant full-length protease M485A/V524A/Q562A, at 23°C) [Thibeault 2009]
kcat in Hepacivirus C: 0.006 s-1 for 7-methoxycoumarin-4-acetyl-DEMEECASHLPYK-(epsilon-NHCOCH3) [Sardana 1999]; 0.143 s-1 for acetyl-DEMEECASHLPYK-(epsilon-NHCOCH3) (presence of inhibitor peptide 4Apep21-34KK) [Sardana 1999]; 0.15 s-1 for 7-methoxycoumarin-4-acetyl-DEMEECASHLPYK-(epsilon-NHCOCH3) (presence of inhibitor peptide 4Apep21-34KK) [Sardana 1999]; 0.227 s-1 for 7-methoxycoumarin-4-acetyl-EDASTPCSGSN-(4-nitro)Phe (presence of inhibitor peptide 4Apep21-34KK) [Sardana 1999]; 0.00167 s-1 for Ac-DEEMECASHLPYK-NH2 (wild-type NS3 protease, in 50 mM HEPES buffer, pH 7.5, 0.1% 1-O-n-octyl-beta-D-glucopyranoside, 15% glycerol, 30 mM DTT) [Dimasi 1998]; 0.00183 s-1 for Ac-DEEMECASHLPYK-NH2 (wild-type NS3 protease, in 50 mM HEPES buffer, pH 7.5, 0.1% 1-O-n-octyl-beta-D-glucopyranoside, 15% glycerol, 30 mM DTT, 150 mM NaCl) [Dimasi 1998]; 0.0233 s-1 for Ac-DEEMECASHLPYK-NH2 (wild-type NS3 protease plus cofactor NS4A, in 50 mM HEPES buffer, pH 7.5, 0.1% 1-O-n-octyl-beta-D-glucopyranoside, 15% glycerol, 30 mM DTT) [Dimasi 1998]; 0.0253 s-1 for Ac-DEEMECASHLPYK-NH2 (engineered single-chain protease, in 50 mM HEPES buffer, pH 7.5, 0.1% 1-O-n-octyl-beta-D-glucopyranoside, 15% glycerol, 30 mM DTT) [Dimasi 1998]; 0.0255 s-1 for Ac-DEEMECASHLPYK-NH2 (engineered single-chain protease plus cofactor NS4A, in 50 mM HEPES buffer, pH 7.5, 0.1% 1-O-n-octyl-beta-D-glucopyranoside, 15% glycerol, 30 mM DTT) [Dimasi 1998]; 0.0267 s-1 for Ac-DEEMECASHLPYK-NH2 (wild-type or engineered single-chain protease plus cofactor NS4A, in 50 mM HEPES buffer, pH 7.5, 0.1% 1-O-n-octyl-beta-D-glucopyranoside, 15% glycerol, 30 mM DTT, 150 mM NaCl) [Dimasi 1998]; 0.03 s-1 for Ac-DEEMECASHLPYK-NH2 (engineered single-chain protease, in 50 mM HEPES buffer, pH 7.5, 0.1% 1-O-n-octyl-beta-D-glucopyranoside, 15% glycerol, 30 mM DTT, 150 mM NaCl) [Dimasi 1998]; 0.05 s-1 for DTEDVVCCSMSYTWTGK (protease NS3(1-181)/NS4A) [Taremi 1998]; 0.167 s-1 for DTEDVVCCSMSYTWTGK (protease NS3(1-631)/NS4A(1-54)) [Taremi 1998]; 0.317 s-1 for DTEDVVCCSMSYTWTGK (protease NS4A(21-32)-GSGS-NS3(3-181)) [Taremi 1998]; 0.012 s-1 for Glu-Asp-Val-Val-4-aminobutyryl-Cys-p-nitroanilide (absence of cofactor) [Landro 1997]; 0.05 s-1 for DEMEECSQHLPYI (absence of cofactor) [Landro 1997]; 0.18 s-1 for EDVV-4-aminobutyryl-CSMSY (absence of cofactor) [Landro 1997]; 0.2 s-1 for Glu-Asp-Val-Val-4-aminobutyryl-Cys-p-nitroanilide (presence of cofactor) [Landro 1997]; 0.243 s-1 for DEMEECSQHLPYI (presence of cofactor) [Landro 1997]; 0.6 s-1 for EDVV-4-aminobutyryl-CSMSY (presence of cofactor) [Landro 1997]

References:
[Sardana 1999] Sardana, V.V.; Blue, J.T.; Zugay-Murphy, J.; Sardana, M.K.; Kuo, L.C. An uniquely purified HCV NS3 protease and NS4A(21-34) peptide form a highly active serine protease complex in peptide hydrolysis (1999), Protein Expr. Purif., 16, 440-447.
[Dimasi 1998] Dimasi, N.; Pasquo, A.; Martin, F.; di Marco, S.; Steinkuhler, C.; Cortese, R.; Sollazzo, M. Engineering, characterization and phage display of hepatitis C virus NS3 protease and NS4A cofactor peptide as a single-chain protein (1998), Protein Eng., 11, 1257-1265.
[Taremi 1998] Taremi, S.S.; Beyer, B.; Maher, M.; Yao, N.; Prosise, W.; Weber, P.C.; Malcolm, B.A. Construction, expression, and characterization of a novel fully activated recombinant single-chain hepatitis C virus protease (1998), Protein Sci., 7, 2143-2149.
[Steinkuhler 1998] Steinkuhler, C.; Biasiol, G.; Brunetti, M.; Urbani, A.; Koch, U.; Cortese, R.; Pessi, A.; de Francesco, R. Product inhibition of the hepatitis C virus NS3 protease (1998), Biochemistry, 37, 8899-8905.
[Landro 1997] Landro, J.A.; Raybuck, S.A.; Luong, Y.P.C.; OæMalley, E.T.; Harbeson, S.L.; Morgenstern, K.A.; Rao, G.; Livingston, D.J. Mechanistic role of an NS4A peptide cofactor with the truncated NS3 protease of hepatitis C virus: elucidation of the NS4A stimulatory effect via kinetic analysis and inhibitor mapping (1997), Biochemistry, 36, 9340-9348.
[Steinkuhler 1996] Steinkuhler, C.; Urbani, A.; Tomei, L.; Biasiol., G.; Sardana, M.; Bianchi, E.; Pessi, A.; de Francesco, R. Activity of purified hepatitis C virus protease NS3 on peptide substrates (1996), J. Virol., 70, 6694-6700.
[Koch 2001] Koch, U.; Biasiol, G.; Brunetti, M.; Fattori, D.; Pallaoro, M.; Steinkühler, C. Role of charged residues in the catalytic mechanism of hepatitis C virus NS3 protease: electrostatic precollision guidance and transition-state stabilization (2001), Biochemistry, 40, 631-640.
[Poupart 2001] Poupart, M.A.; Cameron, D.R.; Chabot, C.; Ghiro, E.; Goudreau, N.; Goulet, S.; Poirier, M.; Tsantrizos, Y.S. Solid-phase synthesis of peptidomimetic inhibitors for the hepatitis C virus NS3 protease (2001), J. Org. Chem., 66, 4743-4751.
[Slater 2003] Slater, M.J.; Amphlett, E.M.; Andrews, D.M.; Bamborough, P.; Carey, S.J.; Johnson, M.R.; Jones, P.S.; Mills, G.; Parry, N.R.; Somers, D.O.N.; Stewart, A.J.; Skarzynski, T. Pyrrolidine-5,5-trans-lactams. 4. Incorporation of a P3/P4 urea leads to potent intracellular inhibitors of hepatitis C virus NS3/4A protease (2003), Org. Lett., 5, 4627-4630.
[Casbarra 2002] Casbarra, A.; Piaz, F.D.; Ingallinella, P.; Orru, S.; Pucci, P.; Pessi, A.; Bianchi, E. The effect of prime-site occupancy on the hepatitis C virus NS3 protease structure (2002), Protein Sci., 11, 2102-2112.
[Hamill 2005] Hamill, P.; Jean, F. Enzymatic characterization of membrane-associated hepatitis C virus NS3-4A heterocomplex serine protease activity expressed in human cells (2005), Biochemistry, 44, 6586-6596.
[Tong 2006] Tong, X.; Guo, Z.; Wright-Minogue, J.; Xia, E.; Prongay, A.; Madison, V.; Qiu, P.; Venkatraman, S.; Velazquez, F.; Njoroge, F.G.; Malcolm, B.A. Impact of naturally occurring variants of HCV protease on the binding of different classes of protease inhibitors (2006), Biochemistry, 45, 1353-1361.
[Lin 2005] Lin, C.; Gates, C.A.; Rao, B.G.; Brennan, D.L.; Fulghum, J.R.; Luong, Y.P.; Frantz, J.D.; Lin, K.; Ma, S.; Wei, Y.Y.; Perni, R.B.; Kwong, A.D. In vitro studies of cross-resistance mutations against two hepatitis C virus serine protease inhibitors, VX-950 and BILN 2061 (2005), J. Biol. Chem., 280, 36784-36791.
[Tedbury 2007] Tedbury, P.R.; Harris, M. Characterisation of the role of zinc in the hepatitis C virus NS2/3 auto-cleavage and NS3 protease activities (2007), J. Mol. Biol., 366, 1652-1660.
[Zuo 2007] Zuo, G.; Li, Z.; Chen, L.; Xu, X. Activity of compounds from Chinese herbal medicine Rhodiola kirilowii (Regel) Maxim against HCV NS3 serine protease (2007), Antiviral Res., 76, 86-92.
[Li 2007] Li, X.; Zhang, W.; Qiao, X.; Xu, X. Prediction of binding for a kind of non-peptic HCV NS3 serine protease inhibitors from plants by molecular docking and MM-PBSA method (2007), Bioorg. Med. Chem., 15, 220-226.
[De Francesco 2007] De Francesco, R.; Carfi, A. Advances in the development of new therapeutic agents targeting the NS3-4A serine protease or the NS5B RNA-dependent RNA polymerase of the hepatitis C virus (2007), Adv. Drug Deliv. Rev., 59, 1242-1262.
[Konstantinidis 2007] Konstantinidis, A.K.; Richardson, P.L.; Kurtz, K.A.; Tripathi, R.; Chen, C.M.; Huang, P.; Randolph, J.; Towne, D.; Donnelly, J.; Warrior, U.; Middleton, T.; Kati, W.M. Longer wavelength fluorescence resonance energy transfer depsipeptide substrates for hepatitis C virus NS3 protease (2007), Anal. Biochem., 368, 156-167.
[Zhou 2008] Zhou, Y.; Bartels, D.J.; Hanzelka, B.L.; Mueh, U.; Wei, Y.; Chu, H.M.; Tigges, A.M.; Brennan, D.L.; Rao, B.G.; Swenson, L.; Kwong, A.D.; Lin, C. Phenotypic characterization of resistant Val36 variants of hepatitis C virus NS3-4A serine protease (2008), Antimicrob. Agents Chemother., 52, 110-120.
[Venkatraman 2007] Venkatraman, S.; Njoroge, F.G. Macrocyclic inhibitors of HCV NS3-4A protease: design and structure activity relationship (2007), Curr. Top. Med. Chem., 7, 1290-1301.
[Zhou 2007] Zhou, Y.; Mueh, U.; Hanzelka, B.L.; Bartels, D.J.; Wei, Y.; Rao, B.G.; Brennan, D.L.; Tigges, A.M.; Swenson, L.; Kwong, A.D.; Lin, C. Phenotypic and structural analyses of hepatitis C virus NS3 protease Arg155 variants: sensitivity to telaprevir (VX-950) and interferon alpha (2007), J. Biol. Chem., 282, 22619-22628.
[Massariol 2010] Massariol, M.J.; Zhao, S.; Marquis, M.; Thibeault, D.; White, P.W. Protease and helicase activities of hepatitis C virus genotype 4, 5, and 6 NS3-NS4A proteins (2010), Biochem. Biophys. Res. Commun., 391, 692-697.
[Thibeault 2009] Thibeault, D.; Massariol, M.J.; Zhao, S.; Welchner, E.; Goudreau, N.; Gingras, R.; Llinas-Brunet, M.; White, P.W. Use of the fused NS4A peptide-NS3 protease domain to study the importance of the helicase domain for protease inhibitor binding to hepatitis C virus NS3-NS4A (2009), Biochemistry, 48, 744-753.
[Clarke 2011] Clarke, M.O.; Chen, X.; Cho, A.; Delaney, W.E.; Doerffler, E.; Fardis, M.; Ji, M.; Mertzman, M.; Pakdaman, R.; Pyun, H.J.; Rowe, T.; Yang, C.Y.; Sheng, X.C.; Kim, C.U. Novel, potent, and orally bioavailable phosphinic acid inhibitors of the hepatitis C virus NS3 protease (2011), Bioorg. Med. Chem. Lett., 21, 3568-3572.
[Parsy 2014] Parsy, C.; Alexandre, F.R.; Brandt, G.; Caillet, C.; Cappelle, S.; Chaves, D.; Convard, T.; Derock, M.; Gloux, D.; Griffon, Y.; Lallos, L.; Leroy, F.; Liuzzi, M.; Loi, A.G.; Moulat, L.; Musiu, C.; Rahali, H.; Roques, V.; Seifer, M.; Standring, D.; Surleraux, D. Structure-based design of a novel series of azetidine inhibitors of the hepatitis C virus NS3/4A serine protease (2014), Bioorg. Med. Chem. Lett., 24, 4444-4449.
[Kirschberg 2014] Kirschberg, T.A.; Squires, N.H.; Yang, H.; Corsa, A.C.; Tian, Y.; Tirunagari, N.; Sheng, X.C.; Kim, C.U. Novel, sulfonamide linked inhibitors of the hepatitis C virus NS3 protease (2014), Bioorg. Med. Chem. Lett., 24, 969-972.
[LaPlante 2014] LaPlante, S.R.; Nar, H.; Lemke, C.T.; Jakalian, A.; Aubry, N.; Kawai, S.H. Ligand bioactive conformation plays a critical role in the design of drugs that target the hepatitis C virus NS3 protease (2014), J. Med. Chem., 57, 1777-1789.